YJR027W (SGD:S000003788)
GO-CAM causal activity model. Organism: Saccharomyces cerevisiae S288C.

Annotated activities:
- YJR027W has DNA-directed DNA polymerase activity [PMID 9582191]
- YJR027W has RNA binding [PMID 9582191]
- YJR027W has RNA nuclease activity [PMID 9582191]
- YJR027W has RNA-directed DNA polymerase activity [PMID 9582191]
- YJR027W acts in retrotransposition [PMID 9582191]
- YJR027W has peptidase activity [PMID 9582191]
- YJR027W has zinc ion binding [PMID 30358795]
Other statements:
- YJR027W (located in nucleus) [PMID 9448009]
- YJR027W (located in retrotransposon nucleocapsid) [PMID 9582191]